Pathway figure: Phenylpropanoid biosynthesis pathways of rose
Paper: Integrated physiological and transcriptomic analysis reveals the key pathways of Rosa rugosa in response to salt-alkali stress. Lulu Han, et al. Front Plant Sci. 2025 Dec 01;16(NA). PMC12702943, F7
Possible Homo sapiens genes, matched automatically to the figure's text: CAD, PRDX6, COMT

Caption: The phenylpropanoid biosynthesis pathways of rose. Expression abundance of DEGs in (A) Lignin biosynthesis pathway and (B) Flavonoid biosynthesis pathway under SAS. Rectangle diagram represents the expression changes of relevant structural genes. The diagram is divided into four equal segments (T1, T2, T3 and T4), each representing the different durations. The vibrant colors of the rectangles symbolize the regulation status of the genes under SAS treatment
